Compound: 2,7-Dihydroxy-5-methyl-1-naphthoate
KEGG compound C20857

## Properties
  Formula: C12H10O4
  Exact mass: 218.0579
  Mol weight: 218.2054

## Reactions
  2-Hydroxy-5-methyl-1-naphthoate + 2 Reduced ferredoxin + 2 H+ + Oxygen <=> 2,7-Dihydroxy-5-methyl-1-naphthoate + 2 Oxidized ferredoxin + H2O (R10796, EC 1.14.15.31)
  S-Adenosyl-L-methionine + 2,7-Dihydroxy-5-methyl-1-naphthoate <=> S-Adenosyl-L-homocysteine + 2-Hydroxy-7-methoxy-5-methyl-1-naphthoate (R10963, EC 2.1.1.303)

## Pathways
  Biosynthesis of enediyne antibiotics (map01059)
  Metabolic pathways (map01100)
  Biosynthesis of secondary metabolites (map01110)

## Modules
  Neocarzinostatin naphthoate moiety biosynthesis, malonyl-CoA => 2-hydroxy-5-methyl-1-naphthoate => 2-hydroxy-7-methoxy-5-methyl-1-naphthoyl-CoA (M00830)

## Classification
  Lipids > PK  Polyketides > PK13 Aromatic polyketides > PK1302 Naphthalenes and naphthoquinones

## Cross-references
  PubChem: 254741323
